Complex: H-NS-Hha transcription factor complex
Organism: Escherichia coli K-12
Complex Portal accession: CPX-1979
Also called: HNS-Hha complex
Assembly: Heterotrimer

Functions as transcription factor that negatively regulates a range of genes, in particular those acquired by horizontal transfer.

Properties: Hha forms a heterotrimer with the H-NS homodimer (CPX-1965). Asp-48 of HhA and Arg-12 of H-HS are essential binding residues for the complex.

Gene Ontology: H-NS-Hha complex (GO:0097495); DNA-binding transcription factor activity (GO:0003700); transcription regulatory region sequence-specific DNA binding (GO:0000976); transcription factor complex (GO:0005667); regulation of transcription, DNA-templated (GO:0006355)

Components:
1. hha (Hemolysin expression-modulating protein Hha, UniProt P0ACE3), 1 copy
2. hns (DNA-binding protein H-NS, UniProt P0ACF8), 2 copies

Evidence: physical interaction evidence used in manual assertion (ECO:0000353); intact:EBI-6956761